Curated chemical-gene interactions, Comparative Toxicogenomics Database
Organism: Mus musculus

Interactions in context:
- [APP protein mutant form co-treated with PSEN1 protein mutant form] results in decreased abundance of the compound (PMID 39172838)
- PF-06840003 inhibits the reaction [[APP protein mutant form co-treated with PSEN1 protein mutant form] results in decreased abundance of the compound] (PMID 39172838)

Compound: galactosylhydroxylysine (MeSH C007817)
